dichlofenthion
Mus musculus, Comparative Toxicogenomics Database, MeSH C011445

Interactions in context:
- dichlofenthion binds to and results in increased activity of NR1I2 protein (PMID 21115097)
